Reaction: 1-18:3-2-16:1-monogalactosyldiacylglycerol (MNXM7980) = 1-18:3-2-16:2-monogalactosyldiacylglycerol (MNXM7981)
Not balanced or not checked.

The same reaction in each source database:
- ModelSEED: 1-(9Z,12Z,15Z-octadecatrienoyl)-2-(7Z-hexadecenoyl)-3-O-beta-D-galactosyl-sn-glycerol = 2 H+ + 1-(9Z,12Z,15Z-octadecatrienoyl)-2-(7Z,10Z-hexadecadienoyl)-3-O-beta-D-galactosyl-sn-glycerol

Names: RXN-8308.c; RXN-8308.d
EC numbers: 1.14.99.-
Source identifiers: ModelSEED rxn24789, ModelSEED rxn24790
MetaNetX MNXR177171
